Deacetylcolchicine (cpd16518) in ModelSEED biochemistry

formula C20H24NO5, charge 1, mass 358.0; SMILES COc1cc2c(c(OC)c1OC)-c1ccc(OC)c(=O)cc1[C@@H]([NH3+])CC2; InChIKey HFPMXDMZJUJZBX-AWEZNQCLSA-O

Synonyms: Trimethylcolchicinic acid methyl ether; trimethylcolchicinic acid methyl ether

KEGG C16712; MetaCyc CPD-9786

Formed in:
- Colcemid => Deacetylcolchicine (rxn12098)
- NADPH + Colcemid => NADP + Deacetylcolchicine (rxn25452)
- NADPH + O2 + H+ + Colcemid => H2O + NADP + Formaldehyde + Deacetylcolchicine (rxn44719)
Consumed in:
- Deacetylcolchicine => Colchicine (rxn12099)
- Acetyl-CoA + Deacetylcolchicine <=> CoA + H+ + Colchicine (rxn25453)